# Nucleosome_H3.3 variant
Type: complex
Organism: Homo sapiens
Identifier: SIGNOR-C339
Members: H2AC4, H2BC11, H4C1, H3-3A

Targets:
1. Nucleosome_H3.3 variant (complex) up-regulates Chromatine_condensation (phenotype) (indirect). PMID 15776021
2. Nucleosome_H3.3 variant (complex) down-regulates Transcritpional_activation (phenotype) (indirect). PMID 15623580